Organism: Bacillales
Source: RegPrecise 3
Regulator type: RNA regulatory element
Genomes: Bacillus clausii KSM-K16 (2 genes); Oceanobacillus iheyensis HTE831 (1 genes); Bacillus subtilis subsp. subtilis str. 168 (1 genes); Bacillus cereus ATCC 14579 (1 genes); Geobacillus kaustophilus HTA426 (1 genes); Bacillus halodurans C-125 (2 genes); Bacillus licheniformis DSM 13 (1 genes); Bacillus pumilus SAFR-032 (1 genes); Paenibacillus sp. JDR-2 (1 genes); Bacillus amyloliquefaciens FZB42 (1 genes); Anoxybacillus flavithermus WK1 (1 genes)

Regulated gene orthologs, most conserved first:
- serS (Seryl-tRNA synthetase (EC 6.1.1.11)): 9 of 11 genomes (OB0012, BSU00130, BC0017, GK0013, BH0024, BLi00018, BPUM_0509, RBAM_000160, Aflv_0013)
- serA (D-3-phosphoglycerate dehydrogenase (EC 1.1.1.95)): 2 of 11 genomes (ABC1843, BH1602)
- serS2 (Seryl-tRNA synthetase (EC 6.1.1.11)): 2 of 11 genomes (ABC1428, Pjdr2_6148)

Regulog: T-box(Ser) - Bacillales
Biological process: Amino acid metabolism
Effector: Ser-tRNA
Regulator family: RF00230
